Slc25a35 (MGI:MGI:1919248)
Organism: Mus musculus
Type: Gene Ontology causal activity model

Other statements:
- Slc25a35 (located in mitochondrion) [high throughput direct assay: PMID 18614015]